Oxidative Phosphorylation in Plasmodium cynomolgi strain B
Subsystem of iAM_Pc455, a genome-scale metabolic model of Plasmodium cynomolgi strain B. It holds 9 reactions and 28 genes.
The model file names no subsystems; reactions are grouped by the subsystem or pathway that their identifiers have in BiGG, VMH, KEGG or MetaCyc, so a group may be only a fragment of its pathway.

1. ATP synthase (four protons for one ATP) (ATPS4m), EC 3.6.3.14
   ADP [mitochondria] + 4 H+ [cytosol] + Phosphate [mitochondria] → ATP [mitochondria] + H2O [mitochondria] + 3 H+ [mitochondria]
   Genes: PCYB_041320 and PCYB_011100 and PCYB_011330 and PCYB_095290 and PCYB_081510 and PCYB_146140 and PCYB_141950 and PCYB_142080 and PCYB_143250
   MetaNetX MNXR96136

2. Cytochromecoxidase,mitochondrialComplexIV (CYOOm2), EC 1.9.3.1
   4 Ferrocytochrome C [mitochondria] + 8 H+ [mitochondria] + O2 [mitochondria] → 4 Ferricytochrome c [mitochondria] + 2 H2O [mitochondria] + 4 H+ [cytosol]
   Genes: PCYB_132780 and PCYB_073540 and PCYB_073560 and PCYB_111890 and AB444126_AT1 and AB444123_AT1 and PCYB_127810 and PCYB_082010
   MetaNetX MNXR138189

3. Thioredoxin reductase (NADPH) (TRDR), EC 1.8.1.9, 1.6.4.5
   H+ + NADPH + Oxidized thioredoxin → NADP+ + Reduced thioredoxin  (cytosol)
   Genes: (PCYB_073140 or PCYB_133740) and PCYB_125790
   KEGG R02016; MetaNetX MNXR104766

4. NADH:ubiquinone oxidoreductase Complex I (NADHOR)
   H+ + NADH + Ubiquinone-8 → NAD+ + Ubiquinol-8  (mitochondria)
   Genes: PCYB_072260
   Rhea 29109, 29107; MetaNetX MNXR101872

5. Inorganic diphosphatase (IDP_h)
   H2O + Diphosphate → H+ + 2 Phosphate  (chloroplast)
   Genes: PCYB_083340 or (PCYB_125830 or PCYB_146090) or (PCYB_125830 or PCYB_146090)

6. Inorganic diphosphatase (PPAm), EC 3.6.1.1
   H2O + Diphosphate → H+ + 2 Phosphate  (mitochondria)
   Genes: PCYB_083340 or (PCYB_125830 or PCYB_146090) or (PCYB_125830 or PCYB_146090)
   Rhea 24577, 24576; KEGG R00004; MetaNetX MNXR100808

7. Fumarate reductase (FRDm), EC 1.3.5.1
   FADH2 + Fumarate → FAD + Succinate  (mitochondria)
   Genes: PCYB_062870 and PCYB_143960 and PCYB_114580
   Rhea 30345, 30344; KEGG R00408; MetaNetX MNXR99636

8. Polyphosphate kinase (PPK)
   ATP + Phosphate ⇌ ADP + Diphosphate  (cytosol)
   Genes: PCYB_145580

9. Polyphosphate kinase (PPK2)
   ATP + Diphosphate ⇌ ADP + Inorganic triphosphate  (cytosol)
   Genes: PCYB_145580

Genes: PCYB_041320, PCYB_011100, PCYB_011330, PCYB_095290, PCYB_081510, PCYB_146140, PCYB_141950, PCYB_142080, PCYB_143250, PCYB_132780, PCYB_073540, PCYB_073560, PCYB_111890, AB444126_AT1, AB444123_AT1, PCYB_127810, PCYB_082010, PCYB_073140, PCYB_133740, PCYB_125790, PCYB_072260, PCYB_083340, PCYB_125830, PCYB_146090, PCYB_062870, PCYB_143960, PCYB_114580, PCYB_145580